A mathematical model (Saccharomyces cerevisiae)

Compartments: cell (size 1) GO:0005623

Species
- CycBt: initial 0.001; UniProt P00546 CDC28; InterPro IPR015454; GO:0000307; UniProt P32943 CLB6; UniProt P30283 CLB5; UniProt P24871 CLB4; UniProt P24870 CLB3; UniProt P24869 CLB2
- CycB: UniProt P00546 CDC28; InterPro IPR015454
- Cdc20a: initial 0.001; UniProt P26309 CDC20
- Trimer: UniProt P00546 CDC28; UniProt P38634 SIC1; InterPro IPR015454
- Cdh1: initial 0.001; UniProt P53197 CDH1
- m: initial 0.5; GO:0016049
- Cdc20t: initial 0.001; UniProt P26309 CDC20
- IEP: initial 0.001
- Mad: UniProt P40957 MAD1
- CKIt: initial 0.001; UniProt P38634 SIC1
- SK: initial 0.001; UniProt P20437 CLN1; UniProt P20438 CLN2; InterPro IPR014399

Reactions
1. CycBt synthesis: (nothing) => CycBt
   rate = k1
   GO:0010467
2. CycBt degradation: CycBt => (nothing)
   rate = k2p * CycBt
   GO:0008054
3. CycBt degradation via Cdh1: CycBt => (nothing)
   modifier: Cdh1 (raises the rate)
   rate = k2pp * Cdh1 * CycBt
   Reactome REACT_6761.1, GO:0008054
4. CycBt degradation via Cdc20a: CycBt => (nothing)
   modifier: Cdc20a (raises the rate)
   rate = k2ppp * Cdc20a * CycBt
   Reactome REACT_6820.1
5. Cdh1 synthesis: (nothing) => Cdh1
   modifier: Cdc20a (raises the rate)
   rate = (k3p + k3pp * Cdc20a) * (1 - Cdh1) / (J3 + 1 - Cdh1)
   GO:0010467
6. Cdh1 degradation: Cdh1 => (nothing)
   modifiers: SK (raises the rate), m (raises the rate), CycB (raises the rate)
   rate = (k4p * SK * Cdh1 + k4 * m * CycB * Cdh1) / (J4 + Cdh1)
   GO:0030163
7. Cdc20t synthesis: (nothing) => Cdc20t
   modifiers: CycB, m
   rate = k5p + k5pp * (CycB * m / J5)^n / (1 + (CycB * m / J5)^n)
   GO:0010467
8. Cdc20t degradation: Cdc20t => (nothing)
   rate = k6 * Cdc20t
   GO:0030163
9. Cdc20 activation: (nothing) => Cdc20a
   modifiers: Cdc20t, IEP
   rate = k7 * IEP * (Cdc20t - Cdc20a) / (J7 + Cdc20t - Cdc20a)
   Reactome REACT_6954.1
10. Cdc20a inhibition: Cdc20a => (nothing)
   modifier: Mad (raises the rate)
   rate = k8 * Mad * Cdc20a / (J8 + Cdc20a)
   Reactome REACT_1041.2
11. Cdc20a degradation: Cdc20a => (nothing)
   rate = k6 * Cdc20a
   GO:0030163
12. IEP synthesis: (nothing) => IEP
   modifiers: m (raises the rate), CycB (raises the rate)
   rate = k9 * m * CycB * (1 - IEP)
   GO:0010467
13. IEP degradation: IEP => (nothing)
   rate = k10 * IEP
   GO:0030163
14. growth: (nothing) => m
   rate = mu * m * (1 - m / mmax)
   GO:0016049
15. CKIt synthesis: (nothing) => CKIt
   rate = k11
   GO:0010467
16. CKIt degradation: CKIt => (nothing)
   rate = k12p * CKIt
   GO:0030163
17. CKIt phosphorilation via SK: CKIt => (nothing)
   modifier: SK (raises the rate)
   rate = k12pp * SK * CKIt
   Reactome REACT_9003.1
18. CKIt Trimer sequestred: CKIt => (nothing)
   modifiers: m (raises the rate), CycB (raises the rate)
   rate = k12ppp * m * CycB * CKIt
   Reactome REACT_9005.1, GO:0045736
19. SK synthesis: (nothing) => SK
   rate = k13 * TF
   GO:0010467
20. SK degradation: SK => (nothing)
   rate = k14 * SK
   GO:0030163, GO:0008054

Rules and equations
- CycB = CycBt - 2 * CycBt * CKIt / (CycBt + CKIt + 1 / Keq + ((CycBt + CKIt + 1 / Keq)^2 - 4 * CycBt * CKIt)^(1 / 2))
- Trimer = 2 * CycBt * CKIt / (CycBt + CKIt + 1 / Keq + ((CycBt + CKIt + 1 / Keq)^2 - 4 * CycBt * CKIt)^(1 / 2))
- TF = GK(k15p * m + k15pp * SK, k16p + k16pp * m * CycB, J15, J16)
- Mad = 1

Functions
- GK(A1, A2, A3, A4) = 2 * A4 * A1 / (A2 - A1 + A3 * A2 + A4 * A1 + sqrt((A2 - A1 + A3 * A2 + A4 * A1)^2 - 4 * (A2 - A1) * A4 * A1))

Parameters
k1 = 0.04; k2p = 0.04; k2pp = 1; k2ppp = 1; k3p = 1; k3pp = 10; J3 = 0.04; k4 = 35; k5p = 0.005; k5pp = 0.2; J5 = 0.3; k6 = 0.1
n = 4; k7 = 1; J7 = 0.001; k8 = 0.5; J8 = 0.001; k9 = 0.1; k10 = 0.02; mu = 0.005; k11 = 1; k12p = 0.2; k12pp = 50; mmax = 10
k12ppp = 100; Keq = 1000; k13 = 1; k14 = 1; k15p = 1.5; k15pp = 0.05; k16p = 1; k16pp = 3; J15 = 0.01; J16 = 0.01; k4p = 2; J4 = 0.04

Events
- Cell division: when CycB < 0.1, set m = m / 2

This is Tyson2001_Cell_Cycle_Regulation (BioModels BIOMD0000000195).

Organism: Saccharomyces cerevisiae
Publication: PMID 11371178
Annotated as: KEGG map04111, Reactome REACT_152.2, GO:0051726

This model describes the budding yeast cell cycle model used in fig 8 a in
Regulation of the eukaryotic cell cycle: molecular antagonism, hysteresis, and irreversible transitions.
Tyson JJ and Novak B., J Theor Biol 2001 May;210(2):249-63.
It consitsts of the equations (2)-(8), with mu=0.005 min -1 . It was taken from Cell Cycle DB ( file ) and only slightly altered.